Organism: Homo sapiens
Source: UniProt keyword, keyword

Members (1856):
1. A2M, ABCE1, ABLIM1, ACD, ACE2, ACIN1, ACLY, ACTA1, ACTA2, ACTB, ACTC1, ACTG1, ACTG2, ACTL6A, ACTR5, ADAR, ADCY3, ADD3, ADNP, ADNP2, ADRM1, ADSL, AFF4, AFG2A, AHDC1, AHNAK, AHNAK2, AHRR, AHSA1, AIFM1, AIMP1, AKAP12, AKAP17A, AKAP8, AKT1, ALDOA, ALKBH5, AMBRA1, AMOT, AMOTL2, ANAPC4, ANKRD17, ANLN, ANP32E, ANXA1, ANXA2, ANXA5, APEX2, APOBEC3F, APOBEC3G
2. APP, AR, ARC, ARHGAP21, ARHGAP23, ARHGDIA, ARID2, ARID3A, ARID4A, ARID4B, ARID5A, ARID5B, ARK2N, ARL13B, ARL14EP, ARL2, ARL6IP4, ARL8B, ARNT, ARPC3, ASH1L, ATAD2, ATAD5, ATF1, ATF3, ATF4, ATF6, ATF7, ATF7IP, ATG12, ATG3, ATG4B, ATG5, ATG7, ATN1, ATRX, ATXN1, ATXN2, ATXN2L, ATXN3, ATXN7, AURKA, AXIN1, BACE1, BACH2, BAG3, BANP, BARD1, BASP1, BAX
3. BAZ1A, BAZ1B, BAZ2A, BAZ2B, BBX, BCAS3, BCL10, BCL11A, BCL11B, BCL2L10, BCL7A, BCL9L, BCLAF1, BCLAF3, BCOR, BCORL1, BECN1, BEND3, BEND5, BEND7, BHLHE40, BHLHE41, BICRA, BLM, BMAL1, BMAL2, BMS1, BNC2, BNIP5, BOD1L1, BOK, BPTF, BRAF, BRCA1, BRD1, BRD3, BRD4, BRD7, BRD8, BRD9, BRIX1, BRMS1, BRMS1L, BST2, BUB3, BUD13, BZW1, C14orf93, C19orf47, C1D
4. C5orf24, C9JQL5, CAAP1, CACTIN, CALD1, CALM1, CALM2, CALM3, CAMK1, CAMK1D, CAP1, CARD11, CARD9, CARM1, CASP1, CAST, CASZ1, CAV1, CAV3, CAVIN1, CAVIN3, CBFA2T2, CBS, CBX1, CBX2, CBX3, CBX4, CBX5, CCAR1, CCAR2, CCDC12, CCDC185, CCDC43, CCDC77, CCDC80, CCND1, CCNL1, CCNT1, CCNT2, CCS, CCT2, CCT3, CCT5, CCT6A, CCT7, CCT8, CD22, CD2AP, CD2BP2, CD36
5. CDC20, CDC23, CDC5L, CDC7, CDC73, CDCA2, CDCA7, CDCA7L, CDCA8, CDK1, CDK11B, CDK12, CDK13, CDK5RAP3, CDKN2AIP, CEBPA, CEBPB, CEBPD, CEBPE, CEBPG, CELF1, CENPB, CENPC, CENPH, CENPU, CETN2, CFDP1, CFL1, CFTR, CGAS, CHAF1A, CHAMP1, CHD3, CHD4, CHD8, CHD9, CHEK1, CHERP, CHMP3, CHTOP, CIR1, CISD1, CIZ1, CKAP2L, CKB, CLDN2, CLOCK, CMPK1, COIL, CORO7
6. CPSF3, CPSF7, CRABP2, CREB1, CREB3L1, CREB3L2, CREB3L3, CREB5, CREBBP, CRTC2, CRTC3, CRY1, CRY2, CSDE1, CSNK2B, CSRP1, CSRP2, CSTF2, CTBP1, CTCF, CTNNA1, CTNND1, CTTN, CUL1, CUL2, CUL3, CUL4A, CUL4B, CUL5, CUL7, CUL9, CUX1, CWC25, CWF19L2, CXCR4, CXXC1, CYBA, CYBB, CYRIB, DAXX, DCLRE1A, DCLRE1B, DCTN4, DCUN1D4, DDB1, DDRGK1, DDX1, DDX10, DDX17, DDX19A
7. DDX21, DDX23, DDX24, DDX39A, DDX39B, DDX3X, DDX3Y, DDX41, DDX42, DDX46, DDX5, DDX50, DDX59, DGCR8, DHX15, DHX38, DHX8, DHX9, DIDO1, DISC1, DKC1, DLGAP5, DLL1, DMAP1, DNAJA2, DNM1L, DNMT1, DNMT3A, DNMT3B, DNTTIP2, DPF1, DPF2, DPF3, DPY30, DSN1, DST, DUS3L, DVL2, DYNLL1, E2F6, EBF1, EBNA1BP2, ECPAS, ECSIT, ECT2, EEF1A1, EEF1B2, EEF1G, EEF2, EFTUD2
8. EGFR, EGR1, EHD3, EHMT1, EHMT2, EIF1AY, EIF2AK2, EIF2B5, EIF2S2, EIF3H, EIF3I, EIF3J, EIF4A1, EIF4A3, EIF4B, EIF4E2, EIF4EBP1, EIF4ENIF1, EIF4G2, EIF5, ELAVL1, ELF2, ELK1, ELK3, ELK4, EME1, ENO1, ENO2, ENTREP1, ENY2, EP300, EPB41L2, EPC1, EPC2, EPHB2, EPOR, ERCC1, ERCC4, ERCC6, ERF, ERG, ERH, ESCO1, ESRRA, ESRRG, ESS2, ETAA1, ETF1, ETS1, ETV1
9. ETV3, ETV4, ETV5, ETV6, EXOSC10, EXOSC3, EXOSC9, EYA4, EZH1, EZH2, FAM111A, FAM111B, FAM120C, FAM161A, FAM50A, FANCD2, FANCI, FASN, FBF1, FBL, FBRS, FBRSL1, FBXL2, FCHO2, FGA, FGF2, FGG, FHL1, FHL2, FIGNL1, FKBP4, FKBP8, FLNA, FLNB, FLYWCH1, FMO2, FN1, FNBP4, FNIP1, FOS, FOSL2, FOXC2, FOXK2, FOXL2, FOXM1, FOXP1, FOXP3, FOXP4, FRMD4B, FSBP
10. FSCN1, FTSJ3, FUBP3, FUNDC1, FUS, FXR1, FYTTD1, G3BP1, G3BP2, GABRA5, GAPDH, GAR1, GATA1, GATA2, GATA6, GATAD1, GATAD2A, GATAD2B, GBP1, GDAP1, GEMIN5, GIGYF2, GINS2, GJA1, GLI1, GLI2, GLI3, GLYR1, GMEB2, GNAS, GNL3, GNL3L, GPALPP1, GPANK1, GPATCH1, GPATCH2L, GPATCH4, GPATCH8, GPKOW, GPR158, GPS2, GRB2, GRIK2, GRIK3, GRM8, GSDMB, GSDME, GSTM3, GTF2I, GTF2IRD1
11. GTF3C1, GTF3C4, GTPBP4, H2AC1, H2AC12, H2AC14, H2AC15, H2AC18, H2AC20, H2AC21, H2AC25, H2AC4, H2AC6, H2AC7, H2AJ, H2AX, H2AZ1, H2BC1, H2BC11, H2BC12, H2BC12L, H2BC13, H2BC14, H2BC15, H2BC17, H2BC18, H2BC19P, H2BC20P, H2BC21, H2BC26, H2BC3, H2BC5, H2BC7, H2BC9, H2BK1, H4C4, HABP4, HAS2, HAVCR1, HCFC1, HCFC2, HDAC1, HDAC2, HDAC4, HDAC5, HDGF, HDGFL2, HDX, HIC1, HIF1A
12. HIF3A, HIPK1, HIPK2, HIPK3, HJURP, HLA-DRA, HLA-DRB1, HLA-DRB4, HLTF, HMBOX1, HMCES, HMG20B, HMGA1, HMGB1, HMGCR, HMGN2, HMGN5, HMGXB4, HNF1A, HNF4A, HNRNPA0, HNRNPA1, HNRNPA2B1, HNRNPA3, HNRNPAB, HNRNPC, HNRNPD, HNRNPDL, HNRNPF, HNRNPH1, HNRNPH2, HNRNPH3, HNRNPK, HNRNPL, HNRNPLL, HNRNPM, HNRNPR, HNRNPU, HNRNPUL1, HOMEZ, HOXB9, HOXC10, HOXC11, HP1BP3, HPRT1, HRAS, HSF1, HSF2, HSF4, HSFX2
13. HSP90B2P, HSPA5, HSPA8, HSPD1, HTATSF1, IFI16, IFI27, IFIH1, IFITM3, IFNAR1, IFT172, IGF1R, IGF2BP3, IK, IKBKB, IKBKE, IKBKG, IKZF1, IKZF2, IKZF3, IKZF4, IKZF5, IL1RL1, IL24, ILF2, ILF3, IMPDH2, ING1, ING2, ING3, INO80D, INO80E, INSIG1, INSR, INTS10, INTS11, INTS12, INTS13, INTS4, INTS9, IRAK1, IRF1, IRF2, IRF2BP1, IRF2BP2, IRF2BPL, IRF3, IRF5, IRF7, IRGQ
14. IRS1, IRS2, ISG15, ITGB1, ITGB3BP, ITPR1, ITPRID2, IVL, JADE1, JDP2, JMJD1C, JUN, JUNB, KANSL1, KANSL1L, KANSL2, KAT2A, KAT5, KAT6A, KAT6B, KAT7, KCNA5, KCNB1, KCNH5, KCNIP3, KCNK1, KDM1A, KDM2A, KDM2B, KDM3B, KDM4A, KDM5A, KDM5B, KDM5C, KDM5D, KDM6B, KHDRBS1, KHDRBS3, KHSRP, KIAA1586, KIAA1958, KIF11, KIF18A, KIF22, KIF23, KIF4A, KIF4B, KIF5B, KLF1, KLF3
15. KLF4, KLF5, KLF8, KMT2A, KMT2B, KMT2D, KMT5B, KNOP1, KRAS, KRR1, KRT15, KRT17, KRT18, KRT7, KRT8, KRT81, KRT83, KRT85, KRT86, L3MBTL2, L3MBTL3, LAMTOR1, LARP1, LARP7, LAS1L, LCK, LCOR, LCORL, LDHA, LDHAL6A, LEF1, LIN37, LIN54, LIN9, LLPH, LMNA, LMNB1, LMNB2, LMO7, LORICRIN, LPIN1, LPP, LRIF1, LRP6, LRRFIP1, LSM11, LSM14B, LSM4, LSR, LTF
16. LUC7L3, LYAR, MACROD1, MACROD2, MACROH2A1, MACROH2A2, MAD1L1, MAF, MAF1, MAFA, MAFB, MAFG, MAFK, MAK16, MAP3K7, MAP4, MAP7, MAP7D1, MAPKAPK2, MAPT, MARVELD2, MAT2A, MATR3, MAVS, MBD1, MBD3, MBIP, MCL1, MCM10, MCM2, MCM4, MCM7, MDC1, MEAF6, MECOM, MED6, MED7, MEF2A, MEF2C, MEF2D, MEPCE, METTL3, METTL8, MFAP1, MGA, MIDEAS, MIER1, MIS18A, MIS18BP1, MITF
17. MKI67, MLLT1, MLLT10, MLLT3, MLST8, MMTAG2, MORC2, MORC3, MPHOSPH10, MPHOSPH6, MPHOSPH9, MPL, MRC2, MRE11, MRGBP, MRPL12, MRTFB, MSANTD2, MSANTD3, MSANTD4, MSH2, MSL1, MSL2, MSX1, MTA1, MTA2, MTARC2, MTF2, MTHFD2, MTOR, MTREX, MTX1, MUL1, MVP, MYB, MYBBP1A, MYBL1, MYBL2, MYC, MYEF2, MYO1B, MYSM1, MZF1, NAB1, NAB2, NACA, NACA2, NACA4P, NACC1, NACC2
18. NAF1, NASP, NBN, NCAPH, NCBP1, NCBP3, NCL, NCOA1, NCOA2, NCOR1, NCOR2, NEDD4, NEDD8, NELFE, NES, NFAT5, NFATC2IP, NFATC4, NFE2, NFIL3, NFIX, NFKB1, NFKB2, NFKBIA, NFRKB, NFYB, NHP2, NIFK, NKAP, NKAPD1, NKRF, NKTR, NLRP3, NME1, NMI, NOC3L, NOL7, NOL8, NOL9, NOLC1, NONO, NOP16, NOP2, NOP56, NOP58, NOTCH1, NOVA2, NPAT, NPM1, NPRL2
19. NQO1, NR1H2, NR1H4, NR2C1, NR2C2, NR2E3, NR3C1, NR5A1, NR5A2, NRAS, NRF1, NRIP1, NRL, NSA2, NSD1, NSD3, NSMCE2, NSRP1, NSUN2, NUDT16L1, NUDT5, NUFIP2, NUMA1, NUP153, NUP155, NUP214, NUP50, NUP98, NVL, ODF2, OGDH, ORC6, OTX1, PA2G4, PABIR1, PABPC3, PABPC4, PAF1, PALM2AKAP2, PALMD, PAPOLA, PARK7, PARP1, PATZ1, PAXBP1, PBK, PBRM1, PCBP1, PCBP2, PCF11
20. PCGF1, PCGF2, PCGF6, PCLAF, PCNA, PDAP1, PDCD1, PDCD10, PDCD11, PDE3A, PDE4A, PDE4D, PDLIM5, PEF1, PEG10, PELO, PELP1, PES1, PEX5, PFDN6, PFN1, PGBD1, PGR, PHC1, PHC2, PHC3, PHF10, PHF12, PHF14, PHF2, PHF20L1, PHF21A, PHF3, PHF6, PHGDH, PHIP, PIAS1, PIAS2, PIAS3, PIAS4, PICALM, PIP5K1A, PKM, PLA2G4A, PLAG1, PLEKHA2, PLEKHA5, PLIN3, PLK1, PML
21. PNISR, PNN, PNPLA2, POGK, POGZ, POLB, POLD1, POLD3, POLDIP3, POLH, POLR1G, POLR2A, POLR2E, POLR3D, POLR3E, POLR3F, POMP, POU5F1, PPARG, PPFIBP1, PPHLN1, PPIA, PPIG, PPIL2, PPIL4, PPM1B, PPP1R10, PRDM1, PRDM10, PRDM11, PRDM15, PRDM2, PRDX1, PRKN, PRMT1, PROX1, PRP4K, PRPF3, PRPF31, PRPF40A, PRPF40B, PRRC2B, PRRC2C, PSIP1, PSMA1, PSMC1, PSMD11, PSMD12, PSMD3, PSMD4
22. PSMD7, PSMD8, PTBP1, PTBP3, PTCH1, PTEN, PTGES3, PTK2, PTMA, PTPN6, PTPRN, PTRH2, PUF60, PWWP2A, PYCARD, QRICH1, QSER1, RAB10, RAB13, RAB1A, RAB7A, RAC1, RAC3, RACGAP1, RAD18, RAD21, RAD23A, RAD51, RAD51AP1, RAD54L2, RAG1, RAI1, RALY, RAN, RANBP1, RANBP2, RANGAP1, RAPGEF1, RARA, RARG, RBAK, RBBP4, RBBP5, RBBP6, RBBP7, RBBP8, RBM12B, RBM14, RBM15, RBM15B
23. RBM17, RBM19, RBM22, RBM25, RBM26, RBM28, RBM33, RBM34, RBM39, RBM4, RBM45, RBM6, RBM8A, RBMX, RBMX2, RBMXL1, RCOR1, RCOR2, RCOR3, RELA, RERE, RESF1, REXO4, RFC1, RFXAP, RGS12, RHEB, RHOA, RHOT1, RHOT2, RHOU, RIC3, RICTOR, RIGI, RIPK1, RIPK2, RIPK3, RIPK4, RLF, RMI1, RNF111, RNF146, RNF168, RNF169, RNF187, RNF2, RNF213, RNF216, RNF220, RNF31
24. RNF40, RNPS1, RORA, RP9, RPA1, RPA2, RPA3, RPAIN, RPAP3, RPL10, RPL10A, RPL11, RPL12, RPL13, RPL14, RPL15, RPL18, RPL18A, RPL19, RPL23A, RPL24, RPL26, RPL26L1, RPL28, RPL3, RPL30, RPL32, RPL34, RPL35, RPL38, RPL4, RPL5, RPL6, RPL7A, RPL8, RPLP0, RPLP0P6, RPLP1, RPN1, RPN2, RPS10, RPS13, RPS14, RPS15, RPS17, RPS18, RPS2, RPS20, RPS21, RPS23
25. RPS24, RPS27A, RPS3, RPS3A, RPS4X, RPS5, RPS6, RPS7, RPS8, RPS9, RPSA, RPTOR, RRAGA, RRAGB, RRBP1, RREB1, RRP12, RRP15, RRP9, RRS1, RSAD2, RSBN1, RSBN1L, RSF1, RSL1D1, RSRC2, RTCB, RUNX2, RUNX3, RUVBL1, RUVBL2, RXRA, RYBP, S100A10, SAFB, SAFB2, SAGE1, SALL1, SALL2, SALL4, SAMD11, SAMHD1, SAP130, SAP18, SAP30, SAP30BP, SAP30L, SART1, SATB1, SATB2
26. SCAF1, SCAF11, SCAF8, SCAMP3, SCAP, SCML2, SCN2A, SCNM1, SEC31A, SEH1L, SENP6, SERBP1, SERPINF2, SESN2, SET, SETD2, SETDB1, SETX, SF3A1, SF3B1, SF3B2, SF3B6, SFPQ, SHB, SIN3A, SIRT6, SKIDA1, SKIL, SKP1, SLBP, SLC3A2, SLC4A1AP, SLC7A5, SLC9A6, SLF1, SLFN5, SLTM, SLU7, SLX4, SLX4IP, SMAD3, SMAD4, SMAD6, SMAD7, SMAP, SMARCA1, SMARCA2, SMARCA4, SMARCA5, SMARCAD1
27. SMARCB1, SMARCC1, SMARCC2, SMARCD1, SMARCD2, SMARCE1, SMC6, SMCHD1, SMN1, SMU1, SMURF1, SMURF2, SNAI1, SND1, SNIP1, SNRNP200, SNRNP35, SNRNP40, SNRNP48, SNRNP70, SNRPA1, SNRPB2, SNRPD1, SNRPD2, SNW1, SNX3, SOBP, SOCS2, SON, SOX2, SOX6, SOX9, SP1, SP100, SP140L, SP3, SP7, SPART, SPATA6, SPIN1, SPINDOC, SPMIP4, SPRTN, SPTY2D1, SQSTM1, SRBD1, SREBF2, SREK1, SRFBP1, SRP72
28. SRRM1, SRRM2, SRRT, SRSF1, SRSF11, SRSF6, SRSF7, SRSF9, SSR4, SSRP1, STAG1, STAM, STAT1, STATH, STING1, STIP1, STUB1, STX1A, SUB1, SUDS3, SUFU, SUGP2, SUGT1, SUMO1, SUMO1P1, SUMO2, SUMO3, SUMO4, SUN1, SUPT16H, SUPT3H, SUPT5H, SUPT7L, SUZ12, SYF2, SYMPK, SYNCRIP, TAB2, TAB3, TADA2A, TADA3, TAF1, TAF12, TAF15, TAF3, TAF6, TAGLN2, TARDBP, TASOR, TASOR2
29. TBK1, TBL1X, TBL1XR1, TBL1Y, TBL2, TBL3, TBX21, TCEA1, TCEA2, TCERG1, TCF12, TCF20, TCF3, TCF7L2, TCHP, TCOF1, TDG, TDP2, TDRD3, TDRKH, TENT4B, TERF1, TERF2, TERF2IP, TET1, TET2, TET3, TFAP2A, TFAP2B, TFAP2C, TFAP4, TFE3, TFPT, TGFBR1, TGM2, THOC1, THOC5, THRAP3, TIAM1, TICAM1, TINF2, TKT, TLE3, TLR2, TLR3, TMBIM6, TMPO, TMSB4X, TNRC18, TOM1
30. TOMM20, TOMM34, TOMM5, TOMM70, TOP1, TOP2A, TOP2B, TOPORS, TOR1AIP1, TP53, TP53BP1, TP63, TP73, TPI1, TPX2, TRA2A, TRA2B, TRAF1, TRAF2, TRAF3, TRAF4, TRAF5, TRAF6, TRAIP, TRIM11, TRIM24, TRIM25, TRIM28, TRIM33, TRIM41, TRIM65, TRIP4, TRMT1L, TRPS1, TRRAP, TSC1, TSHZ2, TSNAX, TSPYL1, TSPYL2, TTC14, TTF1, TTF2, TUBA1A, TUBA1B, TUBA3C, TUBA3D, TUBB, TUBB1, TUBB2A
31. TUBB2B, TUBB3, TUBB4A, TUBB4B, TUBB6, TUBB8, TUBB8B, TXNIP, TYMS, U2AF2, U2SURP, UACA, UBA2, UBA52, UBB, UBC, UBE2E1, UBE2I, UBE2K, UBE2N, UBE2T, UBE3C, UBL4A, UBN2, UBQLN4, UBR2, UBR7, UBXN7, UFC1, UFM1, UHRF1, UIMC1, URM1, USF1, USP13, USP16, USP22, USP25, USP28, USP30, USP39, USP5, USP7, UTP11, UTP14A, UTP14C, UTP15, UTP18, UTP23, UTP3
32. UTP4, UVSSA, VAMP3, VAPB, VCP, VDAC1, VDAC2, VDAC3, VGLL3, VIM, VLDLR, VPS50, VPS72, VRK1, WASH2P, WASH3P, WASHC1, WBP11, WDHD1, WDR12, WDR3, WDR33, WDR43, WDR5, WDR70, WDR75, WIZ, WNK4, WRN, WRNIP1, WT1, WWTR1, XAGE1B, XIAP, XPA, XPC, XRCC1, XRCC4, XRCC5, XRCC6, YBX1, YEATS2, YEATS4, YLPM1, YTHDC1, YWHAB, YWHAE, YWHAQ, YY1, ZAP70
33. ZBED4, ZBTB1, ZBTB10, ZBTB11, ZBTB14, ZBTB17, ZBTB18, ZBTB2, ZBTB20, ZBTB21, ZBTB25, ZBTB26, ZBTB3, ZBTB33, ZBTB34, ZBTB38, ZBTB39, ZBTB4, ZBTB40, ZBTB43, ZBTB44, ZBTB46, ZBTB47, ZBTB48, ZBTB5, ZBTB7A, ZBTB7B, ZBTB8A, ZBTB9, ZC3H11A, ZC3H13, ZC3H14, ZC3H18, ZC3H8, ZCCHC7, ZCCHC8, ZEB1, ZEB2, ZFHX3, ZFHX4, ZFP1, ZFP3, ZFP30, ZFP42, ZFP62, ZFP64, ZFP69B, ZFP82, ZFP90, ZFPM2
34. ZFR, ZFTA, ZFYVE19, ZFYVE28, ZHX1, ZHX2, ZIC2, ZIC3, ZKSCAN1, ZKSCAN2, ZKSCAN3, ZKSCAN4, ZKSCAN5, ZKSCAN7, ZKSCAN8, ZMAT2, ZMIZ1, ZMIZ2, ZMYM1, ZMYM2, ZMYM3, ZMYM4, ZMYM5, ZMYND11, ZMYND8, ZNF106, ZNF107, ZNF112, ZNF12, ZNF131, ZNF133, ZNF134, ZNF142, ZNF143, ZNF146, ZNF148, ZNF16, ZNF160, ZNF165, ZNF174, ZNF180, ZNF181, ZNF184, ZNF189, ZNF195, ZNF202, ZNF205, ZNF217, ZNF224, ZNF225
35. ZNF229, ZNF23, ZNF239, ZNF24, ZNF248, ZNF250, ZNF251, ZNF263, ZNF264, ZNF267, ZNF28, ZNF280B, ZNF280C, ZNF280D, ZNF281, ZNF282, ZNF283, ZNF296, ZNF3, ZNF302, ZNF316, ZNF318, ZNF319, ZNF324B, ZNF326, ZNF331, ZNF335, ZNF337, ZNF33A, ZNF33B, ZNF343, ZNF346, ZNF347, ZNF35, ZNF354A, ZNF354B, ZNF354C, ZNF362, ZNF394, ZNF397, ZNF398, ZNF41, ZNF419, ZNF420, ZNF436, ZNF444, ZNF445, ZNF446, ZNF45, ZNF451
36. ZNF460, ZNF462, ZNF467, ZNF473, ZNF48, ZNF480, ZNF484, ZNF496, ZNF502, ZNF512, ZNF516, ZNF518A, ZNF518B, ZNF521, ZNF529, ZNF532, ZNF540, ZNF544, ZNF546, ZNF548, ZNF549, ZNF551, ZNF552, ZNF554, ZNF561, ZNF564, ZNF566, ZNF567, ZNF572, ZNF580, ZNF587B, ZNF592, ZNF597, ZNF605, ZNF608, ZNF609, ZNF610, ZNF611, ZNF618, ZNF623, ZNF627, ZNF629, ZNF638, ZNF639, ZNF644, ZNF646, ZNF649, ZNF655, ZNF658, ZNF664
37. ZNF668, ZNF680, ZNF687, ZNF689, ZNF691, ZNF697, ZNF7, ZNF701, ZNF707, ZNF710, ZNF711, ZNF721, ZNF74, ZNF740, ZNF746, ZNF749, ZNF76, ZNF761, ZNF765, ZNF766, ZNF770, ZNF771, ZNF775, ZNF776, ZNF777, ZNF784, ZNF787, ZNF8, ZNF800, ZNF808, ZNF81, ZNF814, ZNF827, ZNF84, ZNF841, ZNF845, ZNF860, ZNF865, ZNF888, ZNHIT6, ZRSR2, ZRSR2P1, ZSCAN12, ZSCAN21, ZSCAN22, ZSCAN25, ZSCAN26, ZSCAN29, ZSCAN30, ZSCAN31
38. ZSCAN32, ZSCAN5A, ZSCAN9, ZSWIM9, ZXDC, ZZZ3

Category: Isopeptide bond